# RNF139
Type: protein
Organism: Homo sapiens
Identifier: Q8WU17
Protein name: E3 ubiquitin-protein ligase RNF139

Targets:
1. RNF139 down-regulates the quantity of INSIG1 by ubiquitination. PMID 20068067
2. RNF139 down-regulates the quantity of INSIG2 by ubiquitination. PMID 20068067
3. RNF139 down-regulates the quantity of SREBF1 by ubiquitination. PMID 20068067
4. RNF139 down-regulates the quantity of SREBF2 by ubiquitination. PMID 20068067